MTOR pathway is regulated by numerous upstream pathways, typically in response to growth factors (anabolic) or energy/nutrient deficiency (cell static or catabolic)
mTOR Inhibition in Epilepsy: Rationale and Clinical Perspectives. Adam P. Ostendorf, et al. CNS Drugs. ;29(2):91-99. PMC4351152, F1

The mTOR pathway is regulated by numerous upstream pathways, typically in response to growth factors (anabolic) or energy/nutrient deficiency (cell static or catabolic). Two complexes, mTORC1 and mTORC2, then activate downstream regulators of cellular activity, including protein translation and ribosomal biogenesis. Brain-specific activity likely crucial to the development of seizures or epilepsy include regulation of cell structure, primarily through mTORC2, and mTORC1-dependent regulation of channel and receptor expression, cell growth and proliferation, autophagy and apoptosis. Rapamycin primarily inhibits the activity of mTORC1 and has little effect on mTORC2, at least under acute conditions. Abbreviations: Akt protein kinase B, AMPK AMP-activated protein kinase, DEPDC5 DEP domain containing 5, GABAr gamma-aminobutyric acid receptor, Kv1.1 potassium channel, voltage dependent 1.1, LKB1 liver kinase B1, mTOR mammalian target of rapamycin, mTORC mTOR complex, PI3K phosphoinositide 3-kinase, PTEN phosphase and tensin homolog, Rheb Ras homolog enriched in brain, S6K S6 kinase, TSC tuberous sclerosis complex.

Possible Homo sapiens genes, matched automatically to the figure's text: PTEN, RHEB, MTOR, RICTOR
